Ligand: I-ABOPX
Type: synthetic organic

Targets:
- A2B receptor [ADORA2B] (antagonist; pKi 7.4; human; PMID 10496952)
- A3 receptor [ADORA3] (antagonist; pKi 7.7; human; PMID 8234299)